ZSCAN29: innate immunity interactions
Curated in InnateDB. Organism: Homo sapiens.

- ZNF397 interacts with ZSCAN29 (physical association). anti tag coimmunoprecipitation, epithelial cell, embryonic kidney cell line, PMID 26186194
- ZNF434 interacts with ZSCAN29 (physical association). anti tag coimmunoprecipitation, epithelial cell, embryonic kidney cell line, PMID 26186194
- ZSCAN20 interacts with ZSCAN29 (physical association). anti tag coimmunoprecipitation, epithelial cell, embryonic kidney cell line, PMID 26186194